Pathway: isopentenyl diphosphate biosynthesis via DXP pathway
Organism: Thermus thermophilus (strain ATCC BAA-163 / DSM 7039 / HB27)

Class: Isoprenoid biosynthesis

Sub-pathway: isopentenyl diphosphate from 1-deoxy-D-xylulose 5-phosphate
Step 1 of 6: 1-deoxy-D-xylulose 5-phosphate reductoisomerase, gene dxr (TT_C0504), UniProt Q72KE2, EC 1.1.1.267
  1-deoxy-D-xylulose 5-phosphate + NADPH + H(+) => 2-C-methyl-D-erythritol 4-phosphate + NADP(+) [RHEA:13717]
  Cofactors: Mg(2+), Mn(2+)
  Function: Catalyzes the NADPH-dependent rearrangement and reduction of 1-deoxy-D-xylulose-5-phosphate (DXP) to 2-C-methyl-D-erythritol 4-phosphate (MEP).
  Evidence for the pathway: by sequence model
Step 2 of 6: 2-C-methyl-D-erythritol 4-phosphate cytidylyltransferase, gene ispD (TT_C1815), UniProt Q72GN3, EC 2.7.7.60
  2-C-methyl-D-erythritol 4-phosphate + CTP + H(+) = 4-CDP-2-C-methyl-D-erythritol + diphosphate [RHEA:13429]
  Evidence for the pathway: by sequence model
Step 3 of 6: 4-diphosphocytidyl-2-C-methyl-D-erythritol kinase, gene ispE (TT_C1816), UniProt Q72GN2, EC 2.7.1.148
  4-CDP-2-C-methyl-D-erythritol + ATP = 4-CDP-2-C-methyl-D-erythritol 2-phosphate + ADP + H(+) [RHEA:18437]
  Function: Catalyzes the phosphorylation of the position 2 hydroxy group of 4-diphosphocytidyl-2C-methyl-D-erythritol.
  Evidence for the pathway: by sequence model
Step 4 of 6: 2-C-methyl-D-erythritol 2,4-cyclodiphosphate synthase, gene ispF (TT_C1438), UniProt Q72HP8, EC 4.6.1.12
  4-CDP-2-C-methyl-D-erythritol 2-phosphate = 2-C-methyl-D-erythritol 2,4-cyclic diphosphate + CMP [RHEA:23864]
  Cofactors: a divalent metal cation
  Evidence for the pathway: by sequence model
Step 5 of 6: 4-hydroxy-3-methylbut-2-en-1-yl diphosphate synthase (flavodoxin), gene ispG (TT_C1677), UniProt Q72H18, EC 1.17.7.3
  (2E)-4-hydroxy-3-methylbut-2-enyl diphosphate + oxidized [flavodoxin] + H2O + 2 H(+) = 2-C-methyl-D-erythritol 2,4-cyclic diphosphate + reduced [flavodoxin] [RHEA:43604]
  Cofactors: [4Fe-4S] cluster
  Function: Converts 2C-methyl-D-erythritol 2,4-cyclodiphosphate (ME-2,4cPP) into 1-hydroxy-2-methyl-2-(E)-butenyl 4-diphosphate.
  Evidence for the pathway: by sequence model
Step 6 of 6: 4-hydroxy-3-methylbut-2-enyl diphosphate reductase, gene ispH (TT_C1983), UniProt Q72G65, EC 1.17.7.4
  isopentenyl diphosphate + 2 oxidized [2Fe-2S]-[ferredoxin] + H2O = (2E)-4-hydroxy-3-methylbut-2-enyl diphosphate + 2 reduced [2Fe-2S]-[ferredoxin] + 2 H(+) [RHEA:24488]
  dimethylallyl diphosphate + 2 oxidized [2Fe-2S]-[ferredoxin] + H2O = (2E)-4-hydroxy-3-methylbut-2-enyl diphosphate + 2 reduced [2Fe-2S]-[ferredoxin] + 2 H(+) [RHEA:24825]
  Cofactors: [4Fe-4S] cluster
  Evidence for the pathway: by sequence model
